EC 1.3.7.6: phycoerythrobilin synthase (BRENDA)
Synonyms: PEB synthase, PebA, PebB, PebS, phycoerythrobilin synthase
KEGG pathways: Biosynthesis of secondary metabolites; Porphyrin metabolism
MetaCyc pathways: phycoerythrobilin biosynthesis I; phycoerythrobilin biosynthesis II; phycourobilin biosynthesis

Dammeyer, T.; Bagby, S.C.; Sullivan, M.B.; Chisholm, S.W.; Frankenberg-Dinkel, N. Efficient phage-mediated pigment biosynthesis in oceanic cyanobacteria (2008), Curr. Biol., 18, 442-448.
Organisms: uncultured cyanophage
Protein: infecting oceanic cyanobacteria of the Prochlorococcus genus
Substrates and products: (3Z)-phycoerythrobilin + oxidized ferredoxin -> biliverdin IXalpha + reduced ferredoxin (15,16-dihydrobiliverdin is formed as a bound intermediate); 15,16-dihydrobiliverdin + oxidized ferredoxin -> biliverdin IXalpha + reduced ferredoxin
Names used: PebA (renamed PebS); PebS

Dammeyer, T.; Hofmann, E.; Frankenberg-Dinkel, N. Phycoerythrobilin synthase (PebS) of a marine virus. Crystal structures of the biliverdin complex and the substrate-free form (2008), J. Biol. Chem., 283, 27547-27554.
Organisms: Prochlorococcus phage P-SSM2
Protein: pebS (Q58MU6)
Crystal structure: structures of substrate complex solved at 1.8- and 2.1 A resolution and of the substrate-free form at 1.55 A resolution. The overall folding reveals an alpha/beta/alpha-sandwich with similarity to the structure of phycocyanobilin:ferredoxin oxidoreductase. The substrate-binding site is located between the central beta-sheet and C-terminal alpha-helices. The substrate binding pocket shows a high flexibility. The substrate is either in a planar porphyrin-like conformation or in a helical conformation and is coordinated by a conserved aspartate/asparagine pair from the beta-sheet side. From the alpha-helix side, a conserved highlyflexible aspartate/proline pair is involved in substrate binding and presumably catalysis

Busch, A.W.; Reijerse, E.J.; Lubitz, W.; Hofmann, E.; Frankenberg-Dinkel, N. Radical mechanism of cyanophage phycoerythrobilin synthase (PebS) (2011), Biochem. J., 433, 469-476.
Organisms: Prochlorococcus phage P-SSM2
Protein: Prochlorococcus-infecting
Natural substrates and products: biliverdin IXalpha + 2 reduced ferredoxin -> (3Z)-phycoerythrobilin + 2 oxidized ferredoxin (a two-step reaction via intermediate 15,16-dihydrobiliverdin, the single steps form the reactions of EC 1.3.7.2 and 1.3.7.3, overview)
Substrates and products: biliverdin IXalpha + 2 reduced ferredoxin -> (3Z)-phycoerythrobilin + 2 oxidized ferredoxin (ferredoxin from Synechococcus sp. PCC 7002 or from cyanophage P-SSM2)
Cofactors: Ferredoxin
Function: evolution (the enzyme belongs to the ferredoxin-dependent bilin reductase family); PebS-catalysed PEB synthesis proceeds via a radical mechanism and both aspartate residues involved, Asp105 and Asp206, are important for stereospecific substrate protonation and conversion. Both Asp residues are highly conserved throughout the family of ferredoxin-dependent bilin reductases, bilin radical intermediates during PebS reaction, and superposition of the active site of the wild-type enzyme, the D105N and D206N mutant with bound substrate biliverdin
Variants: D105E (site-directed mutagenesis, the mutant fully retains the ability to catalyse the first reduction at the 15,16-methine bridge, but cannot catalyse the second reduction at the A-ring 2,3,31,32-diene system, thereby yielding 15,16-DHBV as the final product); D206E (site-directed mutagenesis, the mutant fully retains the ability to catalyse the first reduction at the 15,16-methine bridge, but cannot catalyse the second reduction at the A-ring 2,3,31,32-diene system, however, in this mutant the reaction can be pushed further to produce (3Z)-phycoerythrobilin by a 10fold increase in ferredoxin concentration); D206N (site-directed mutagenesis, the mutant fully retains the ability to catalyse the first reduction at the 15,16-methine bridge, but cannot catalyse the second reduction at the A-ring 2,3,31,32-diene system, thereby yielding 15,16-DHBV as the final product)
pH optimum: 8 (assay at)
Temperature optimum: 17 °C (assay at)
Names used: PEB synthase; PebS; phycoerythrobilin synthase

Busch, A.W.; Reijerse, E.J.; Lubitz, W.; Frankenberg-Dinkel, N.; Hofmann, E. Structural and mechanistic insight into the ferredoxin-mediated two-electron reduction of bilins (2011), Biochem. J., 439, 257-264.
Organisms: Prochlorococcus phage P-SSM2
Natural substrates and products: biliverdin IXalpha + 2 reduced ferredoxin -> (3Z)-phycoerythrobilin + 2 oxidized ferredoxin (a two-step reaction via intermediate 15,16-dihydrobiliverdin, the single steps form the reactions of EC 1.3.7.2 and 1.3.7.3, overview)
Substrates and products: biliverdin IXalpha + 2 reduced ferredoxin -> (3Z)-phycoerythrobilin + 2 oxidized ferredoxin
Cofactors: Ferredoxin
Function: evolution (the enzyme belongs to the ferredoxin-dependent bilin reductase family); metabolism (a two-step reaction via intermediate 15,16-dihydrobiliverdin, the single steps form the reactions of EC 1.3.7.2 and 1.3.7.3, overview); aspartate residues Asp105 and Asp206 are both involved in interactions with the pyrrole nitrogens upon substrate binding. Both are essential for the complete reduction of biliverdin IXalpha to (3Z)-phycoerythrobilin by PebS and are highly conserved throughout the family of ferredoxin-dependent bilin reductases
Variants: D105E (site-directed mutagenesis, the mutant catalyzes only the first reaction step, i.e. the formation of 15,16-dihydrobiliverdin, reaction of EC 1.3.7.2); D105N (site-directed mutagenesis, inactive mutant); D206E (site-directed mutagenesis, the mutant catalyzes only the second reaction step, i.e. the formation of (3Z)-phycoerythrobilin from 15,16-dihydrobiliverdin, reaction of EC 1.3.7.3); D206N (site-directed mutagenesis, the mutant catalyzes only the first reaction step, i.e. the formation of 15,16-dihydrobiliverdin, reaction of EC 1.3.7.2)
Names used: PEB synthase; PebS; phycoerythrobilin synthase

Alvey, R.M.; Biswas, A.; Schluchter, W.M.; Bryant, D.A. Attachment of noncognate chromophores to CpcA of Synechocystis sp. PCC 6803 and Synechococcus sp. PCC 7002 by heterologous expression in Escherichia coli (2011), Biochemistry, 50, 4890-4902.
Organisms: Prochlorococcus phage P-SSM4
Natural substrates and products: biliverdin IXalpha + 2 reduced ferredoxin -> (3Z)-phycoerythrobilin + 2 oxidized ferredoxin
Cofactors: Ferredoxin
Cloning: gene pebS, production of His-tagged phycocyanin alpha-subunit-(3Z)-phycoerythrobilin using the alternative FDBR, phycoerythrobilin synthase, PebS, overview. Recombinant functional expression of PebS in Escherichia coli, co-expression with phycocyanin alpha-subunit, CpcA, from Synechocystis sp. PCC 6803 or Synechococcus sp. PCC 7002, cyanobacterial heme oxygenase, and with the phycocyanin alpha-subunit phycocyanobilin lyase, CpcE/CpcF, or the phycoerythrocyanin alpha-subunit phycocyanobilin isomerizing lyase, PecE/PecF, from Noctoc sp. PCC 7120. Production levels of fluorescent pigments and chromophore analysis, overview
Names used: PebS; phycoerythrobilin synthase

Alvey, R.M.; Biswas, A.; Schluchter, W.M.; Bryant, D.A. Effects of modified phycobilin biosynthesis in the cyanobacterium Synechococcus sp. strain PCC 7002 (2011), J. Bacteriol., 193, 1663-1671.
Organisms: Synechococcus sp., Synechococcus sp. PCC 7335
Protein: gene pebAB [Synechococcus sp., Synechococcus sp. PCC 7335]
Natural substrates and products: biliverdin IXalpha + 2 reduced ferredoxin -> (3Z)-phycoerythrobilin + 2 oxidized ferredoxin [Synechococcus sp., Synechococcus sp. PCC 7335]
Substrates and products: biliverdin IXalpha + 2 reduced ferredoxin -> (3Z)-phycoerythrobilin + 2 oxidized ferredoxin ((3Z)-phycoerythrobilin is synthesized from biliverdin IXalpha by the sequential actions of two reductases, PebA and PebB) [Synechococcus sp., Synechococcus sp. PCC 7335]
Cofactors: Ferredoxin [Synechococcus sp.]
Function: evolution (synthesis of linear tetrapyrrole chromophores in cyanobacteria, algae, and plants, ooverview) [Synechococcus sp.]
Variants: because PcyA, EC 1.3.7.5, and PebA utilize the same substrate, biliverdin IXalpha, severe overexpression of pebA can limit the availability of phycocyanobilin, which appears to be required for viability when cells are grown in continuous light, phenotype, overview [Synechococcus sp.]
Cloning: gene pebAB, overexpression in Synechococcus sp. strain PCC 7002, from endogenous plasmid pAQ1 under the control of the Synechocystis sp. strain PCC 6803 cpcBA promoter, leads to overproduction of phytochromobilin. Colonies of Synechococcus sp. strain PCC 7002 transformed with the pebAB overexpression cassette mostly exhibit a reddish-brown phenotype [Synechococcus sp.]
Names used: PebA [Synechococcus sp.]; PebB [Synechococcus sp.]

Ledermann, B.; Schwan, M.; Sommerkamp, J.A.; Hofmann, E.; Beja, O.; Frankenberg-Dinkel, N. Evolution and molecular mechanism of four-electron reducing ferredoxin-dependent bilin reductases from oceanic phages (2018), FEBS J., 285, 339-356 .
Organisms: uncultured actinobacterium, uncultured marine phage
Natural substrates and products: biliverdin IXalpha + 2 reduced ferredoxin -> (3Z)-phycoerythrobilin + 2 oxidized ferredoxin [uncultured actinobacterium, uncultured marine phage]
Substrates and products: biliverdin IXalpha + 2 reduced ferredoxin -> (3Z)-phycoerythrobilin + 2 oxidized ferredoxin (importance of the correct electron donor for the activity of the PcyX-like FDBRs) [uncultured actinobacterium, uncultured marine phage]; recombinant metagenomically derived enzymes PcyX-EBQ and PcyX-ECK are functional FDBRs catalysing the reduction of BV via 5,16-dihydrobiliverdin (DHBV) to phycoerythrobilin (PEB). The rate determining step in the PcyX-catalysed reaction is the conversion of the intermediate DHBV to the final product PEB. Enzyme PcyX_ECK forms 3(E/Z)-PPhiB as side products [uncultured actinobacterium]
Cofactors: Ferredoxin ([2Fe-2S]-ferredoxin, the type of ferredoxin and its concentration has a drastic effect on the formation of PEB) [uncultured actinobacterium, uncultured marine phage]; [2Fe-2S]-center [uncultured actinobacterium, uncultured marine phage]
Metals and ions: Fe2+ (in cofactor ferredoxin, [2Fe-2S]-center) [uncultured actinobacterium, uncultured marine phage]
Function: evolution (ferredoxin-dependent bilin reductases (FDBRs) are a class of enzymes reducing the heme metabolite biliverdin IXa (BV) to form open-chain tetrapyrroles used for light-perception and light-harvesting in photosynthetic organisms. Evolution and molecular mechanism of four-electron reducing ferredoxin-dependent bilin reductases from oceanic phages, overview. PcyX is originally identified from metagenomics data derived from phage. PcyA (EC 1.3.7.2) is the closest relative catalysing the reduction of biliverdin (BV) to phycocyanobilin (PEB). But PcyX converts the same substrate to phycoerythrobilin, resembling the reaction catalysed by cyanophage PebS) [uncultured marine phage]; evolution (ferredoxin-dependent bilin reductases (FDBRs) are a class of enzymes reducing the heme metabolite biliverdin IXa (BV) to form open-chain tetrapyrroles used for light-perception and light-harvesting in photosynthetic organisms. Evolution and molecular mechanism of four-electron reducing ferredoxin-dependent bilin reductases from oceanic phages, overview. PcyX is originally identified from metagenomics data derived from phage. PcyA (EC 1.3.7.2) is the closest relative catalysing the reduction of biliverdin (BV) to phycocyanobilin (PEB). But PcyX converts the same substrate to phycoerythrobilin, resembling the reaction catalysed by cyanophage PebS. The change in regiospecificity from PcyA to PcyX is not only caused by individual catalytic amino acid residues. Rather the combination of the architecture of the active site with the positioning of the substrate triggers specific proton transfer yielding the individual phycobilin products. Phylogenetic analysis and tree suggest PcyX sequences forming a distinct clade) [uncultured actinobacterium]; a conserved aspartate-histidine pair is critical for activity of PcyX. Strutcure comparisons of FDBRs, PcyA and PcyX, overview. Ile86 in PcyA is replaced by Met67, whereas Val90 is substituted by Cys71 in PcyX. Both are strictly conserved in all PcyX sequences, but small hydrophobic residues in all other FDBR. Due to the disorder on the distal side of the binding pocket, residues corresponding to Asn219 in PcyA or to Asp206 in PebS are not visible in our PcyX structure. Modelling of the substrate into the active site. His69 and Asp86 are catalytic important residues, the Asp86/His69 pair of PcyX is critical for catalysis. Also Met67 is crucial for the activity of PcyX, Asn198 is essential for the correct binding of the substrate [uncultured actinobacterium]; the X-ray structure of PhiPcyX (EBK42635) shows the typical alpha/beta/alpha-sandwich fold, with a central antiparallel beta-sheet, flanked by alpha-helices, as described before for other FDBRs. Analysis of the substrate binding pocket structure of PcyX, structure comparisons, overview [uncultured marine phage]
Variants: C71A (site-directed mutagenesis, mutant shows reduced activity compared to wild-type) [uncultured actinobacterium]; D55N (site-directed mutagenesis) [uncultured actinobacterium]; D86N (site-directed mutagenesis, inactive mutant) [uncultured actinobacterium]; H200Q (site-directed mutagenesis, the PcyX mutant shows a faster turnover compared with to wild-type enzyme) [uncultured actinobacterium]; H69Q (site-directed mutagenesis, altered substrate biliverdin binding compared to wild-type, the mutant shows highly reduced activity compared to wild-type) [uncultured actinobacterium]; M67I (site-directed mutagenesis, mutant shows highly reduced activity compared to wild-type) [uncultured actinobacterium]; a conserved aspartate-histidine pair is critical for activity. The same residues are part of a catalytic Asp-His-Glu triad in PcyA (EC 1.3.7.2), including an additional Glu. While this Glu residue is replaced by Asp in PcyX, it is not involved in catalysis. Substitution back to a Glu fails to convert PcyX to a PcyA [uncultured actinobacterium]; N198D (site-directed mutagenesis, inactive mutant) [uncultured actinobacterium]
Crystal structure: purified recombinant substrate free form of PhiPcyX, sitting drop vapour diffusion method, mixing of 100 nl of 10-16.5 mg/ml protein in 20 mM TES-KOH pH 7.5, and 20 mM KCl, with 100 nl of reservoir solution containing 0.1 M Tris-HCl, pH 8.5, 0.2 M trimethylamine N-oxide (TMAO), and 20% w/v PEG MME 2000, at 4 °C. Final crystals used for structure determination grow at 4 °C via hanging drop vapour diffusion with 0.001 ml of 10 mg/ml protein in 20 mM TES-KOH pH 7.5, and 20 mM KCl mixed with 0.001 ml of 0.1 M Tris-HCl, pH 8.5, 0.05 M, TMAO, and 15% w/v PEG MME 2000 as reservoir solution, X-ray diffraction structure determination and analysis at 2.2 A resolution [uncultured marine phage]
Cloning: gene pcyX, phylogenetic analysis and tree, recombinant overexpression of synthetic construct of GST-tagged enzyme [uncultured marine phage]; gene pcyX, phylogenetic analysis and tree, recombinant overexpression of synthetic constructs with the original sequences of the genes derived from metagenomic data (termed PcyX-EBQ, PcyX-ECK and PcyX-actino) in Escherichia coli. PcyX-EBQ and PcyX-ECK are functional FDBRs catalysing the reduction of BV via DHBV to PEB, recombinant expression of GST-tagged enzymes in Escherichia coli strain BL21(DE3) [uncultured actinobacterium]
Purification: recombinant GST-tagged enzyme, cleavage fo the tag by PreScission Protease and tag removal [uncultured marine phage]; recombinant GST-tagged enzymes from Escherichia coli strain BL21(DE3) by glutathione affinity chromatography, ultrafiltration, and gel filtration [uncultured actinobacterium]
Names used: EBK42635 [uncultured marine phage]; FDBR [uncultured actinobacterium, uncultured marine phage]; ferredoxin-dependent bilin reductase [uncultured actinobacterium, uncultured marine phage]; PcyX [uncultured actinobacterium, uncultured marine phage]; PebS [uncultured actinobacterium]; PhiPcyX [uncultured marine phage]

Stiefelmaier, J.; Ledermann, B.; Sorg, M.; Banek, A.; Geib, D.; Ulber, R.; Frankenberg-Dinkel, N. Pink bacteria-Production of the pink chromophore phycoerythrobilin with Escherichia coli (2018), J. Biotechnol., 274, 47-53 .
Organisms: Prochlorococcus phage P-SSM2
Protein: pebS (Q58MU6)
Natural substrates and products: biliverdin IXalpha + 2 reduced ferredoxin -> (3Z)-phycoerythrobilin + 2 oxidized ferredoxin
Cofactors: Ferredoxin
Metals and ions: Fe2+ (in cofactor ferredoxin)
Function: metabolism (phycoerythrobilin (PEB) is an open-chain tetrapyrrole that is derived from heme. The biosynthesis of PEB is, outgoing from heme, mediated by two classes of enzymes: heme oxygenases (HOs) and ferredoxin-dependent bilin reductases (FDBRs). In the first step, HOs (EC: 1.14.99.3) catalyze the ring-opening reaction of the cyclic tetrapyrrole heme at the alpha-mesocarbon bridge, yielding the open-chain tetrapyrrole biliverdin IXalpha (BV), CO and free iron. The sequential reductive cleavage of heme to BV consumes three molecules of O2 and seven electrons. HOs are involved in iron acquisition, oxidative-stress response and pigment biosynthesis. In plants and prokaryotes reduced ferredoxin and ascorbate are able to provide the electrons for the reaction. In the second step, BV is further reduced to PEB by a class of enzymes called ferredoxin-dependent bilin reductases (FDBRs)); physiological function (the enzyme is involved in the biosynthesis of phycoerythrobilin)
Variants: development and evaluation of an improved method for high yield production and purification of phycoerythrobilin (PEB) in Escherichia coli via heterologous expression where the two required enzymes heme oxygenase and PEB synthase subsequently convert the substrate heme provided by the host cell. Experiments in shaking flasks result in the highest product yield of 0.680 mg PEB per g cell dry weight, by induction with 0.1 mM IPTG. Scale-up to batch-operated fermentation in a 2 L bioreactor reached product concentrations up to 5.02 mg PEB/l by adjustment of aeration, induction time, media composition and supplementation of precursors, separation of PEB from developed foam above the culture, detailed overview
Cloning: gene pebS, recombinant expression in Escherichia coli strain BL21 (DE3) from plasmid pTDho1pebS, Phycoerythrobilin production in batch-operated bioreactors, phycoerythrobilin enrichment in the bioreactor foam
Names used: FDBR; ferredoxin-dependent bilin reductase; PebS; phycoerythrobilin synthase